A KEGG ortholog group

Functional classification
* KEGG Orthology (KO) > Brite Hierarchies > Protein families: signaling and cellular processes > Secretion system
* Secretion system > Extracellular nucleation-precipitation pathway > Curli assembly protein

This ortholog is curli production assembly/transport component CsgE.
KEGG ortholog K04337
Symbol: csgE

Genes in model organisms
* Escherichia coli K-12 MG1655: csgE

References
* Hammar M et al. Expression of two csg operons is required for production of fibronectin- and congo red-binding curli polymers in Escherichia coli K-12. Mol Microbiol 18:661-70 (1995) PMID:8817489
* Barnhart MM and Chapman MR. Curli biogenesis and function. Annu Rev Microbiol 60:131-47 (2006) PMID:16704339
